Pathway figure: Gut Microbiota-Bile Acids Axis in the Progression of Non-alcoholic Fatty Liver Disease
Paper: The Role of Gut Microbiota-Bile Acids Axis in the Progression of Non-alcoholic Fatty Liver Disease. Yiming Ni, et al. Front Microbiol. 2022;13:908011. PMC9271914, F2

Caption: The role of gut microbiota dysbiosis in non-alcoholic fatty liver disease (NAFLD) and its advanced disease progression. During the progression of NAFLD, the diversity of gut microbiota remains at a low level. Gut microbiota dysbiosis disturbs the hepatic metabolism of carbohydrates and lipids and breaks the balance of inflammation. Disturbed gut microbiota also changes the normal metabolism of bile acids (BAs) and short-chain fatty acids, and may cause NAFLD via breaking the balance between primary and secondary BAs, inhibiting the FXR-SHP pathway, which accelerates lipid synthesis, and reducing butyrate-producing microbiota, which causes steatosis. Created with BioRender.com.
